hypothetical protein (PA4631)

Organism: Pseudomonas aeruginosa PAO1
Location: Cytoplasmic
Specific function: catalytic activity, coenzyme binding